EC 1.1.99.6: D-lactate dehydrogenase (acceptor)

Class: Oxidoreductases (EC 1.-.-.-) > Acting on the CH-OH group of donors (EC 1.1.-.-) > With other acceptors (EC 1.1.99.-)
Reaction catalysed:
- (R)-lactate + A = pyruvate + AH2
Rhea reactions: (R)-lactate + A = pyruvate + AH2 (RHEA:15089)
Comments:
- The enzyme from the archaeon Archaeoglobus fulgidus cannot utilize NAD(+), cytochrome C, methylene blue or dimethylnaphthoquinone as acceptors.
- In vitro it is active with artificial electron acceptors such as 2,6-dichlorophenolindophenol, but the physiological acceptor is not yet known.
Cofactors recorded on its proteins: FAD (2), Zn(2+) (2)

Swiss-Prot proteins (2 in 2 organisms):
- Anaerostipes hadrus: CL2_23160 (D4MUV9)
- Archaeoglobus fulgidus (strain ATCC 49558 / DSM 4304 / JCM 9628 / NBRC 100126 / VC-16): dld (O29853)
